Trim7 (MGI:MGI:2137353)
GO-CAM causal activity model. Organism: Mus musculus.

Other statements:
- Trim7 (located in cytoplasm) [direct assay: PMID 11331580]
- Trim7 (located in nucleus) [direct assay: PMID 11331580]